HTCS_Rgu-1 regulon
Bacteroides dorei DSM 17855, RegPrecise 3

Biological process: Rhamnogalacturonides utilization
Effector: Rhamogalacturonate oligosaccharides; Galacturonate oligosaccharides
Regulator family: [Other]
Regulator locus tag: BACDOR_03254
Regulog: HTCS_Rgu-1 - Bacteroidaceae
Regulator type: Transcription factor
Regulation mode: activator
Size: 10 genes in 4 operons
Method: comparative genomics reconstruction; positions are relative to the first gene's start codon

Regulated operons:
Operon plyC4-ytaP-pemB
  Site: TAAAATATACGA-(9)-CAAATATTACAA at -106 (score 8.9)
  plyC4 (BACDOR_03257): Pectate lyase C
  ytaP (BACDOR_03256): Predicted hydrolase
  pemB (BACDOR_03255): Pectinesterase (EC 3.1.1.11)
Operon rhiN-rgaE
  Site: CAAATAATACAC-(9)-TGAAAAGTGCAC at -105 (score 9.4)
  rhiN (BACDOR_03278): Rhamnogalacturonyl hydrolase (EC 3.2.1.172)
  rgaE (BACDOR_03277): Rhamnogalacturonan acetylesterase (EC 3.1.1.86)
Operon susC_Rgu-1-susD_Rgu-1
  Site: TAATAAATCCAC-(9)-TAAAAACTACAC at -124 (score 9)
  susC_Rgu-1 (BACDOR_03276): TonB-dependent outer membrane transporter of rhamnogalacturonan oligosaccharides
  susD_Rgu-1 (BACDOR_03275): Outer membrane polysaccharide binding protein for rhamnogalacturonan oligomers
Operon pehX1-GH88-xylB
  Site: CAAAAAATCCAC-(9)-CAAATAGTGCAC at -237 (score 9.5)
  pehX1 (BACDOR_03070): Polygalacturonase (EC 3.2.1.15 )
  GH88 (BACDOR_03071): Glycosyl hydrolase, family 88
  xylB (BACDOR_03072): xylosidase/arabinosidase
